Pentose phosphate pathway in Korarchaeum cryptofilum (strain OPF8)

Class: Carbohydrate degradation

Sub-pathway: D-ribose 5-phosphate from D-ribulose 5-phosphate (non-oxidative stage)
Step 1 of 1: Ribose-5-phosphate isomerase A, gene rpiA (Kcr_0002), UniProt B1L7D5, EC 5.3.1.6
  aldehydo-D-ribose 5-phosphate = D-ribulose 5-phosphate [RHEA:14657]
  Evidence for the pathway: by sequence model
